MNXR149830: S-adenosyl-L-methionine:[cytochrome c]-arginine N(omega)-methyltransferase

Reaction: S-adenosyl-L-homocysteine + [Cytochrome c]-N(omega)-methylarginine = S-adenosyl-L-methionine + [Cytochrome c]-arginine
Mass and charge balanced.
EC numbers: 2.1.1.124 (Transferred entry: 2.1.1.319, 2.1.1.320, 2.1.1.321 and 2.1.1.322)

The same reaction in each source database:
- ModelSEED rxn07215 (S-adenosyl-L-methionine:[cytochrome c]-arginine N(omega)-methyltransferase; N(omega)-methyltransferase; R07239; S-adenosyl-L-methionine:[cytochrome c]-arginine): S-Adenosyl-L-methionine + [Cytochrome c]-arginine = S-Adenosyl-homocysteine + H+ + [Cytochrome c]-N(omega)-methylarginine
